RHEA:19529: isovitexin beta-glucosyltransferase

Enzyme classification: EC 2.4.1.106, isovitexin beta-glucosyltransferase
Equation: isovitexin + UDP-alpha-D-glucose = isovitexin 2''-O-beta-D-glucoside + UDP + H(+)
Left side:
- isovitexin [isovitexin-7-olate]: CHEBI:58447; formula C21H19O10, charge -1; SMILES O=c1cc(-c2ccc(O)cc2)oc2cc([O-])c([C@@H]3O[C@H](CO)[C@@H](O)[C@H](O)[C@H]3O)c(O)c12
- UDP-alpha-D-glucose [UDP-α-D-glucose(2−)]: CHEBI:58885; formula C15H22N2O17P2, charge -2; SMILES O=c1ccn([C@@H]2O[C@H](COP(=O)([O-])OP(=O)([O-])O[C@H]3O[C@H](CO)[C@@H](O)[C@H](O)[C@H]3O)[C@@H](O)[C@H]2O)c(=O)[nH]1
Right side:
- isovitexin 2''-O-beta-D-glucoside [isovitexin 2''-O-β-D-glucoside(1−)]: CHEBI:58124; formula C27H29O15, charge -1; SMILES O=c1cc(-c2ccc(O)cc2)oc2cc([O-])c([C@@H]3O[C@H](CO)[C@@H](O)[C@H](O)[C@H]3OC3O[C@H](CO)[C@@H](O)[C@H](O)[C@H]3O)c(O)c12
- UDP [UDP(3−)]: CHEBI:58223; formula C9H11N2O12P2, charge -3; SMILES O=c1ccn([C@@H]2O[C@H](COP(=O)([O-])OP(=O)([O-])[O-])[C@@H](O)[C@H]2O)c(=O)[nH]1
- H(+) [hydron]: CHEBI:15378; formula H, charge 1; SMILES [H+]
Reaction SMILES (left to right): O=C1C=C(C2=CC=C(O)C=C2)OC2=C1C(O)=C([C@@H]1O[C@H](CO)[C@@H](O)[C@H](O)[C@H]1O)C([O-])=C2.O=C1C=CN([C@@H]2O[C@H](COP(=O)([O-])OP(=O)([O-])O[C@H]3O[C@H](CO)[C@@H](O)[C@H](O)[C@H]3O)[C@@H](O)[C@H]2O)C(=O)N1>>O=C1C=C(C2=CC=C(O)C=C2)OC2=C1C(O)=C([C@@H]1O[C@H](CO)[C@@H](O)[C@H](O)[C@H]1OC1O[C@H](CO)[C@@H](O)[C@H](O)[C@H]1O)C([O-])=C2.O=C1C=CN([C@@H]2O[C@H](COP(=O)([O-])OP(=O)([O-])[O-])[C@@H](O)[C@H]2O)C(=O)N1.[H+]
Status: approved, chemically balanced.
Gene Ontology function: GO:0050010 isovitexin beta-glucosyltransferase activity
Cross-references: MetaCyc ISOVITEXIN-BETA-GLUCOSYLTRANSFERASE-RXN; KEGG R03686
Comment: Published in: Heinsbroek, R., Van Brederode, J., Van Nigtevecht, G., Maas, J., Kamsteeg, J., Besson, E. and Chopin, J. The 2′′-O-glucosylation of vitexin and isovitexin in petals of Silene alba is catalysed by two dfferent enzymes. Phytochemistry 19 (1980) 1935–1937.
